MNXR111400: acetyl-CoA:heparan-alpha-D-glucosaminide N-acetyltransferase

Reaction: acetyl-CoA (MNXM1104266) + G13037 (MNXM9287) = CoA (MNXM727276) + G13038 (MNXM9324)
Not balanced or not checked.
Compounds:
- acetyl-CoA (MNXM1104266; chebi:57288), C23H34N7O17P3S, charge -4, SMILES CC(=O)SCCNC(=O)CCNC(=O)[C@H](O)C(C)(C)COP(=O)([O-])OP(=O)([O-])OC[C@H]1O[C@@H](N2C=NC3=C2N=CN=C3N)[C@H](O)[C@@H]1OP(=O)([O-])[O-]
- G13037 (MNXM9287; keggG:G13037)
- CoA (MNXM727276; chebi:57287), C21H32N7O16P3S, charge -4, SMILES CC(C)(COP(=O)([O-])OP(=O)([O-])OC[C@H]1O[C@@H](N2C=NC3=C2N=CN=C3N)[C@H](O)[C@@H]1OP(=O)([O-])[O-])[C@@H](O)C(=O)NCCC(=O)NCCS
- G13038 (MNXM9324; keggG:G13038)
EC numbers: 2.3.1.78 (heparan-alpha-glucosaminide N-acetyltransferase)

The same reaction in each source database:
- KEGG R07815 (acetyl-CoA:heparan-alpha-D-glucosaminide N-acetyltransferase): Acetyl-CoA + G13037 <=> CoA + G13038
